CDP-diacylglycerol biosynthesis in Mycobacterium bovis (strain ATCC BAA-935 / AF2122/97)

Class: Phospholipid metabolism

Sub-pathway: CDP-diacylglycerol from sn-glycerol 3-phosphate
Step 1 of 3: Glycerol-3-phosphate acyltransferase, gene plsB (BQ2027_MB2507C), UniProt Q7TYH5, EC 2.3.1.15
  sn-glycerol 3-phosphate + an acyl-CoA = a 1-acyl-sn-glycero-3-phosphate + CoA [RHEA:15325]
  Location: Cell membrane; Peripheral membrane protein; Cytoplasmic side
  Evidence for the pathway: by sequence model
Step 3 of 3: Phosphatidate cytidylyltransferase, gene cdsA (BQ2027_MB2905C), UniProt P63759, EC 2.7.7.41
  a 1,2-diacyl-sn-glycero-3-phosphate + CTP + H(+) => a CDP-1,2-diacyl-sn-glycerol + diphosphate [RHEA:16229]
  Location: Cell membrane; Multi-pass membrane protein
  Function: Transferase that catalyzes the synthesis of a CDP-diacylglycerol (CDP-DAG), the activated form of a phosphatidate.
  Evidence for the pathway: by similarity
